Curated chemical-gene interactions, Comparative Toxicogenomics Database
Organism: Chrysemys picta

Interactions in context:
- the compound binds to and results in increased activity of ESR1 protein (PMID 33049310)

Compound: Testosterone Propionate (MeSH D043343)
